fatty acid elongation

Organism: Saccharomyces cerevisiae S288C
Source: YeastPathways SGD 22.5

Identifier: FASYN-ELONG2-PWY
Synonyms: sat-fasyn; fatty acid biosynthesis; fatty acid chain-lengthening
Pathway class: Fatty Acid Biosynthesis
Part of: superpathway of fatty acid biosynthesis, saturated; superpathway of fatty acid biosynthesis, saturated and unsaturated
Linked pathways: palmitoyl-CoA -> sphingolipid biosynthesis (yeast) -> palmitoleate biosynthesis; a palmitoyl-[acp] -> stearate biosynthesis III (fungi); an acyl-[acyl-carrier protein] -> fatty acid biosynthesis, initial steps; a butanoyl-[acp] -> fatty acid biosynthesis, initial steps
Evidence: author statement, experimental
References: PMID 16950653, 374077, 1100391, 365179, 10785388

Summary:
Fatty acids are essential to all organisms except for archaea; they are major constituents of cellular membranes, and are used for energy storage and for posttranslational protein modifications. Most organisms are capable of synthesizing long chain (C12:0-C16:0) saturated fatty acids de novo. Although the initiation and termination reactions may vary, the cyclic series of chain-lengthening reactions are essentially the same across all organisms. The fatty acid chain, which starts as a 2-carbon chain from acetyl-CoA, is extended two carbons at a time by the addition of an acetyl group from malonyl-CoA. When the final length of the fatty acid is achieved, fatty acid synthesis is terminated. Each cycle of chain elongation involves 5 reactions with the following enzymatic activities: malonyl transferase (EC: 2.3.1.39), ketoacyl synthase (EC: 2.3.1.41), ketoacyl reductase (EC: 1.1.1.100), 3-hydroxyacyl dehydratase (EC: 4.2.1.58, 4.2.1.59, and 4.2.1.61), and enoyl-acyl reductase (EC: 1.3.1.10). In yeast, fatty acid biosynthesis is terminated with the release of fatty acyl-CoAs from fatty acid synthase (FAS), the enzyme complex that carries out de novo fatty acid biosynthesis. Palmitoyl- (C16) and stearoyl-CoA (C18) are the main products in yeast, while myristoyl-CoA (C14) is only produced in small amounts. To synthesize palmitoyl-CoA (C16) one acetyl-CoA and 7 malonyl-CoA molecules are required. The elongation substrate, malonyl-CoA is synthesized from the carboxylation of acetyl-CoA (EC 6.4.1.2) by the biotin-containing enzyme, acetyl-CoA carboxylase (Acc1p) [PMID 1350093]). Acetyl-CoA carboxylase is activated by the biotin:apoprotein ligase (Bpl1p) [PMID 7649444]).

There are two types of FAS systems based on the organization of the catalytic sites. Fungi, animals, and some bacteria have type I FASs, which are large multi-functional proteins that contain all of the requisite catalytic active sites for fatty acid biosynthesis within domains on a single polypeptide (alpha) or on two polypeptides (alpha and beta). Fungal FASs are alpha6beta6 heterododecamers, animal FASs are alpha2 homodimers, and some type I bacterial FASs are alpha6 [PMID 17448991]. Bacteria, plants and mitochondria, on the other hand, have type II FAS systems, which are comprised of independent proteins, whereby each protein catalyzes a single step in the cyclic series of reactions [PMID 15952903].

The yeast FAS complex catalyzes a total of 8 reactions. The alpha subunit(Fas2p) catalyzes 3 reactions, ketoacyl synthase (EC: 2.3.1.41),ketoacyl reductase (EC: 1.1.1.100) and self pantetheinylation and the yeast beta subunit (Fas1p) catalyzes 5 reactions, acetyltransferase (EC 2.3.1.38), malonyl transferase (EC: 2.3.1.39),3-hydroxyacyl dehydratase (EC: 4.2.1.58, 4.2.1.59, and 4.2.1.61),enoyl-acyl reductase (EC: 1.3.1.10), and palmitoyl transferase (EC:2.3.1.-) [PMID 365179, 1100391, 10785388, 3528750, 374077].

FASs are regulated at the transcriptional and translational level as well as posttranslationally. In yeast, FAS is a housekeeping enzyme that is expressed constitutively at a low level, but its expression is also activated by the general yeast transcription factors Rap1, Abf1 and Reb1 [PMID 7925441] and theinositol/choline-responsive transcription factor heterodimer, Ino2p-Ino4p [PMID 1461729, 7862526]. The coordinate expression of the two subunits also appears to be regulated by Fas1p controlling the expression of FAS2 [PMID 11713312]. The FAS subunits are further regulated by proteolytic degradation of excess subunits. While the intact FAS multimeric complex (alpha6beta6 ) is stable, its individual subunits are rapidly degraded [PMID 1735446, 8262967].

Reaction steps:
1. a 2,3,4-saturated fatty acyl-[acp] + a malonyl-[acp] + H+ => a soluble [acyl-carrier protein] + a 3-oxoacyl-[acyl-carrier protein] + CO2 (EC 2.3.1.179, 2.3.1.41, 2.3.1.85, 2.3.1.86; 3-OXOACYL-ACP-SYNTH-RXN)
   no enzyme is linked to this step in the database
2. a 3-oxoacyl-[acyl-carrier protein] + NADPH + H+ => a (3R)-3-hydroxyacyl-[acyl-carrier protein] + NADP+ (EC 2.3.1.86, 2.3.1.85, 1.1.1.100; 3-OXOACYL-ACP-REDUCT-RXN)
   no enzyme is linked to this step in the database
3. a (3R)-3-hydroxyacyl-[acyl-carrier protein] => a trans-2-enoyl-[acyl-carrier protein] + H2O (EC 4.2.1.59; 3-HYDROXYDECANOYL-ACP-DEHYDR-RXN)
   enzyme: (3R)-3-hydroxyacyl-[acyl-carrier-protein] dehydratase, encoded by HTD2 (YHR067W); evidence: experimental, PMID 15387819
4. NADPH + a trans-2-enoyl-[acyl-carrier protein] + H+ => a 2,3,4-saturated fatty acyl-[acp] + NADP+ (EC 1.3.1.10, 1.3.1.104, 1.3.1.39; ENOYL-ACP-REDUCT-NADPH-RXN)
   enzyme: enoyl-[acyl-carrier-protein] reductase, encoded by ETR1 (YBR026C); evidence: experimental, PMID 11509667
5. a palmitoyl-[acp] + coenzyme A => palmitoyl-CoA + a soluble [acyl-carrier protein] (EC 2.3.1; RXN3O-9780)
   no enzyme is linked to this step in the database
6. palmitoyl-CoA + H2O => H+ + palmitate + coenzyme A (EC 3.1.2.2; PALMITOYL-COA-HYDROLASE-RXN)
   no enzyme is linked to this step in the database

Genes (6): HTD2, ETR1, CEM1, OAR1, FAS2, FAS1
